Pathway figure: The protein interactome of PDE4A, B, C and D with their interconnecting protein neighbors
Paper: PDE4 Gene Family Variants Are Associated with Response to Apremilast Treatment in Psoriasis. Kalliopi Liadaki, et al. Genes (Basel). 2024 Mar;15(3). PMC10970167, F1
Text mining of the figure suggests these Homo sapiens genes: RACK1, GRB2, FYN, ATOH1, SRC, COIL, ITSN1, ZBTB1, ARRB2, OPTN, TRAF1, ABL1, PCNA, ARRB1, MDM2, LYN, PIAS4, LAMP2, AKAP6, GSK3B, AIP, CASP6, FOS, JUN, MEOX2, DISC1, MEOX1, PAX6, MT-CO2, GSC2

Caption: (A) The protein interactome of PDE4A, B, C and D with their interconnecting protein neighbors. PDE4A, B, C and D (yellow nodes) are interconnected with six proteins (AKAP6, PIAS4, LYN, KAPCA, LIS1, OSGI1). PDE4D is the most central node, whereas PDE4B is the most peripheral PDE4 protein of the network. SNPs located within eleven PDE4-first neighbor protein (light blue nodes) coding genes showed statistically significant association with the response to apremilast treatment (Table 4). Forty-six additional protein nodes (white nodes) constitute the entire PDE4 protein network. (B) Part of the cAMP signaling pathway showing apremilast’s mechanism of action. SNPs within IκΒα, CBP and ATF-1 (light blue colored) coding genes are associated with apremilast treatment response (Table 4)
